6 reactions in ModelSEED biochemistry, ordered through shared intermediates.

1. rxn22924 | Trm9 | S-Adenosyl-L-methionine + carbo-me-ur-34-tRNA <=> S-Adenosyl-homocysteine + 5-2-me-oxy-2-oxo-et-ur-34-tRNA | EC 2.1.1.229
2. rxn47976 | unnamed reaction | H2O + ATP + 5-2-me-oxy-2-oxo-et-ur-34-tRNA + Thiocarboxyadenylated-ThiS-Proteins <=> PPi + AMP + H+ + Thi-S + mcm5s2U-34-tRNA
3. rxn41183 | unnamed reaction | ATP + H+ + Thi-S <=> PPi
4. rxn26037 | IscS | L-Cysteine + L-Cysteine-Desulfurases <=> L-Alanine + H+ + Persulfurated-L-cysteine-desulfurases | EC 2.8.1.7
5. rxn42413 | L-cysteine:[enzyme cysteine] sulfurtransferase | L-Cysteine + L-Cysteine-Desulfurases <=> L-Alanine + C15812
6. rxn44355 | unnamed reaction | C15812 + Adenylated-ThiS-Proteins + Donor-H2 <=> AMP + H+ + Acceptor + L-Cysteine-Desulfurases + Thiocarboxyadenylated-ThiS-Proteins | EC 2.8.1.M3

Name of this MetaCyc pathway: tRNA-uridine 2-thiolation (cytoplasmic)
Classes: Nucleic Acid Processing; Macromolecule Modification
Contains: L-alanine biosynthesis III